MNXR154480: 1-Tetradecanoyl-sn-glycerol-3-phosphate O-acyltransferase (C22:6(4Z,7Z,10Z,13Z,16Z,19Z)) (CoA Substrate)

Reaction: 1-tetradecanoyl-2-4,7,10,13,16,19-docosahexaenoyl-sn-glycerol-3-phosphate + CoA = (4Z,7Z,10Z,13Z,16Z,19Z)-docosahexaenoyl-CoA + 1-tetradecanoyl-sn-glycerol 3-phosphate
Not balanced or not checked.

The same reaction in each source database:
- BiGG AGPATCOA_MYRS_DHA_c (1-Tetradecanoyl-sn-glycerol-3-phosphate O-acyltransferase (C22:6(4Z,7Z,10Z,13Z,16Z,19Z)) (CoA Substrate)): Coenzyme A + 1-tetradecanoyl-2-4,7,10,13,16,19-docosahexaenoyl-sn-glycerol-3-phosphate = 1-tetradecanoyl-sn-glycerol 3-phosphate + Cervonyl coenzyme A
